Automatic matches of the figure's words to Homo sapiens gene names (unchecked): IGF1R, IRS1, PTEN

Caption: Normally, the target of rapamycin (TOR) pathway is activated by nutrients (Glucose and amino acids), growth factors and insulin, which enhances the activation downstream of the transcription factor nuclear factor kappa B (NFκB) that is critical regulator of the pro-inflammatory gene expression. TOR is directly inhibited by rapamycin, and indirectly by the oral anti-diabetic drug metformin and resveratrol, which activate AMPK, an important inhibitor of TOR. The histone deacetylase, Sirtuin-1, considered a master metabolic regulator (involved in Cholesterol and fat metabolism, and glucose homeostasis), exhibits ability to modulate and control numerous transcription factors including de-acetylating (inactivation) of NFκB with the consequent reduction in the transcription of pro-inflammatory genes. Resveratrol also enhances activation of Sirtuin-1 (negative regulator of NFκB) and inhibits PI3K and S6K (positive regulators of NFκB). The levels of nutrients and insulin are reduced during caloric restriction which decreases activation of TOR pathway. IGF-1R: Insulin growth factor type 1 receptor; IRS-1: Insulin receptor substrate-1; PI3K: Phosphoinositide 3-kinase; PTEN: Phosphatase and tensin homolog; Akt: Serine-threonine protein kinase; S6K: 70KDa protein kinase; ATP: Adenosine triphosphate; AMP: Adenosine monophosphate; AMPK: 5’ adenosine monophosphate-activated protein kinase.
Paper: Caloric Restriction and Chronic Inflammatory Diseases. Octavio A. González, et al. Oral Dis. ;18(1):16-31. PMC3193874, F2
Pathway figure: Caloric Restriction and Chronic Inflammatory Diseases
